Pathway figure: MAPK signaling highlighted in KEGG pathway analysis in parallel with SPIA pathway analysis by using microarray result of SNU-2414 set
Paper: Establishment and Characterization of Paired Primary and Peritoneal Seeding Human Colorectal Cancer Cell Lines: Identification of Genes That Mediate Metastatic Potential. Soon-Chan Kim, et al. Transl Oncol. 2018 Oct;11(5):1232-1243. PMC6097464, F10
Text mining of the figure suggests these Homo sapiens genes: CRKL, RHOH, FLNC, ILK, PTEN, SHC4, VEGFA, PAF1, SHE, BAD, CRK, FER, PURA

Caption: MAPK signaling highlighted in KEGG pathway analysis in parallel with SPIA pathway analysis by using microarray result of SNU-2414 set. Genes that were upregulated more than two-fold were highlighted in red in KEGG diagram and the list from SPIA pathway. Genes that were downregulated more than two-fold were highlighted in blue in KEGG diagram and the list from SPIA pathway. Genes that were up- or downregulated more than 1.5-fold were highlighted in purple in KEGG diagram.
